SBML model, repository marinaEM/Hipathia_IFN1_Renin-Angiotensin_analysis: 942 (part 2 of 2)

- 5-phosphoribosyl-N-formylglycinamide_simple_molecule: level 1 if sa159 = 1 and sa201 = 1 and sa160 = 1; otherwise 0
   inputs: 5-phospho-beta-D-ribosylglycinamide_simple_molecule (activates), 10-Formyltetrahydrofolate_simple_molecule (activates), GART (activates)
   PMID 2183217
- 5-phospho-alpha-D-ribose_space_1-diphosphate_simple_molecule: level 1 if (sa148 = 1 or sa149 = 1 or sa151 = 1) and sa146 = 1 and sa354 = 1; otherwise 0
   inputs: D-Ribose_space_5P_simple_molecule (activates), ATP_simple_molecule (activates), PRPS1 (activates), PRPS2 (activates), PRPS1L1 (activates)
   PMID 4306285
- Nicotinamide_space_D-ribonucleotide_simple_molecule: level 1 if (sa95 = 1 or sa262 = 1) and sa205 = 1 and sa54 = 1 or sa66 = 1 and sa110 = 1 and sa108 = 1 or sa68 = 1 and sa354 = 1 and sa104 = 1; otherwise 0
   inputs: NAD_simple_molecule (activates), H2O_simple_molecule_cell (activates), ENPP3 (activates), ENPP1 (activates), Nicotinamide_simple_molecule (activates), 5-phospho-alpha-D-ribose_space_1-diphosphate_simple_molecule (activates), NAMPT (activates), N-Ribosyl-nicotinamide_simple_molecule (activates), ATP_simple_molecule (activates), NRK1 (activates)
   PMID 13428775, PMID 13416279, PMID 14907738
- NADPH_simple_molecule: level 1 if sa27 = 1 and sa296 = 1 and sa28 = 1 or (sa299 = 1 or sa300 = 1) and sa202 = 1 and sa296 = 1 and sa334 = 1; otherwise 0
   inputs: Galacitol_simple_molecule (activates), NADP_simple_molecule (activates), AKR1B1 (activates), IMP_simple_molecule (activates), Ammonium_simple_molecule (activates), GMPR (activates), GMPR2 (activates)
   PMID 30201105
- Xanthine_simple_molecule: level 1 if sa317 = 1 and sa205 = 1 and sa54 = 1 and sa321 = 1 or sa256 = 1 and sa54 = 1 and sa183 = 1 and sa326 = 1 or sa308 = 1 and sa289 = 1 and sa348 = 1; otherwise 0
   inputs: Hypoxanthine_simple_molecule (activates), NAD_simple_molecule (activates), H2O_simple_molecule_cell (activates), XDH (activates), Guanine_simple_molecule (activates), H_simple_molecule (activates), GDA (activates), Xanthosine_simple_molecule (activates), Pi_simple_molecule (activates), PNP (activates)
   PMID 18569334, PMID 16578130, PMID 13405917
- Deoxyinosine_simple_molecule: level 1 if sa359 = 1 and sa54 = 1 and sa183 = 1 and sa363 = 1 or sa317 = 1 and sa357 = 1 and sa348 = 1; otherwise 0
   inputs: Deoxyadenosine_simple_molecule (activates), H2O_simple_molecule_cell (activates), H_simple_molecule (activates), ADA (activates), Hypoxanthine_simple_molecule (activates), 2-deoxy-alpha-D-ribose_space_1-phosphate_simple_molecule (activates), PNP (activates)
   PMID 14927650, PMID 13405917
- AMP_simple_molecule: level 1 if sa346 = 1 and sa110 = 1 and sa350 = 1 or sa333 = 1 and sa354 = 1 and sa342 = 1 or (sa148 = 1 or sa149 = 1 or sa151 = 1) and sa146 = 1 and sa354 = 1 or (sa95 = 1 or sa262 = 1) and sa205 = 1 and sa54 = 1 or sa204 = 1 and sa54 = 1 and sa354 = 1 and sa85 = 1 and sa216 = 1; otherwise 0
   inputs: Adenine_simple_molecule (activates), 5-phospho-alpha-D-ribose_space_1-diphosphate_simple_molecule (activates), APRT (activates), Adenosine_simple_molecule (activates), ATP_simple_molecule (activates), ADK (activates), D-Ribose_space_5P_simple_molecule (activates), PRPS1 (activates), PRPS2 (activates), PRPS1L1 (activates), NAD_simple_molecule (activates), H2O_simple_molecule_cell (activates), ENPP3 (activates), ENPP1 (activates), XMP_simple_molecule (activates), L-Glutamine_simple_molecule (activates), GMPS (activates)
   PMID 14392175, PMID 14832298, PMID 4306285, PMID 13428775, PMID 13563458
- Tetrahydrofolate_simple_molecule: level 1 if sa195 = 1 and sa201 = 1 and sa199 = 1 or sa159 = 1 and sa201 = 1 and sa160 = 1; otherwise 0
   inputs: 1-(5'-Phosphoribosyl)-5-amino-4-imidazolecarboxamide_simple_molecule (activates), 10-Formyltetrahydrofolate_simple_molecule (activates), ATIC (activates), 5-phospho-beta-D-ribosylglycinamide_simple_molecule (activates), GART (activates)
   PMID 13672969, PMID 2183217
- 5-phospho-beta-D-ribosylamine_simple_molecule: level 1 if sa110 = 1 and sa54 = 1 and sa85 = 1 and sa158 = 1; otherwise 0
   inputs: 5-phospho-alpha-D-ribose_space_1-diphosphate_simple_molecule (activates), H2O_simple_molecule_cell (activates), L-Glutamine_simple_molecule (activates), PPAT (activates)
   PMID 14235537
- Deamino-NAD_simple_molecule: level 1 if (sa92 = 1 or sa91 = 1 or sa93 = 1) and sa72 = 1 and sa183 = 1 and sa354 = 1; otherwise 0
   inputs: Nicotinate_space_D-ribonucleotide_simple_molecule (activates), H_simple_molecule (activates), ATP_simple_molecule (activates), NMNAT1 (activates), NMNAT2 (activates), NMNAT3 (activates)
   PMID 13717628
- GMP_simple_molecule: level 1 if sa229 = 1 and sa54 = 1 and sa277 = 1 or (sa277 = 1 or sa290 = 1 or sa291 = 1 or sa292 = 1 or sa293 = 1) and sa225 = 1 and sa54 = 1 or sa256 = 1 and sa110 = 1 and sa332 = 1 or sa204 = 1 and sa54 = 1 and sa354 = 1 and sa85 = 1 and sa216 = 1 or (sa299 = 1 or sa300 = 1) and sa202 = 1 and sa296 = 1 and sa334 = 1; otherwise 0
   inputs: GTP_simple_molecule (activates), H2O_simple_molecule_cell (activates), ENTPD2 (activates), GDP_simple_molecule (activates), ENTPD4 (activates), ENTPD5 (activates), ENTPD6 (activates), CANT1 (activates), Guanine_simple_molecule (activates), 5-phospho-alpha-D-ribose_space_1-diphosphate_simple_molecule (activates), HPRT1 (activates), XMP_simple_molecule (activates), ATP_simple_molecule (activates), L-Glutamine_simple_molecule (activates), GMPS (activates), IMP_simple_molecule (activates), NADP_simple_molecule (activates), Ammonium_simple_molecule (activates), GMPR (activates), GMPR2 (activates)
   PMID 14953432, PMID 14392175, PMID 13563458
- Urea_space_cycle_phenotype: level 1 if sa403 = 1; otherwise 0
   inputs: SIRT5 (activates)
- D-Galactose_simple_molecule: level 1 if (sa55 = 1 or csa7 = 1) and sa53 = 1 and sa54 = 1 and sa58 = 0 or (sa55 = 1 or csa7 = 1) and sa49 = 1 and sa54 = 1 and sa58 = 0 or (sa24 = 1 or sa57 = 1) and sa20 = 1 and sa54 = 1 or sa27 = 1 and sa296 = 1 and sa28 = 1 or (sa55 = 1 or csa7 = 1) and sa33 = 1 and sa54 = 1 and sa58 = 0; otherwise 0
   inputs: Stachyose_simple_molecule (activates), H2O_simple_molecule_cell (activates), GLA (activates), GLA:Nsp14_complex (activates), Migalastat_drug (inhibits), Raffinose_simple_molecule (activates), Lactose_simple_molecule (activates), GLB1 (activates), LCT (activates), Galacitol_simple_molecule (activates), NADP_simple_molecule (activates), AKR1B1 (activates), Melibiose_simple_molecule (activates)
   PMID 10866822, PMID 976079, PMID 10866822, PMID 976079, PMID 5822067, PMID 30201105
   from KEGG
- dGDP_simple_molecule: level 1 if sa225 = 1 and sa242 = 1 and csa3 = 1 or sa248 = 1 and sa354 = 1 and sa226 = 1; otherwise 0
   inputs: GDP_simple_molecule (activates), Thioredoxin_simple_molecule (activates), ribonucleoside_space_reductase_complex_cell (csa3) (activates), dGMP_simple_molecule (activates), ATP_simple_molecule (activates), GUK1 (activates)
   PMID 4543472, PMID 14253449
- _alpha-D-Glucose_simple_molecule: level 1 if (sa24 = 1 or sa57 = 1) and sa20 = 1 and sa54 = 1 or (sa55 = 1 or csa7 = 1) and sa33 = 1 and sa54 = 1 and sa58 = 0; otherwise 0
   inputs: Lactose_simple_molecule (activates), H2O_simple_molecule_cell (activates), GLB1 (activates), LCT (activates), Melibiose_simple_molecule (activates), GLA (activates), GLA:Nsp14_complex (activates), Migalastat_drug (inhibits)
   PMID 5822067, PMID 16661511, PMID 10866822, PMID 976079
- PPi_simple_molecule: level 1 if (sa92 = 1 or sa91 = 1 or sa93 = 1) and sa72 = 1 and sa183 = 1 and sa354 = 1 or sa66 = 1 and sa110 = 1 and sa108 = 1 or sa131 = 1 and sa110 = 1 and sa183 = 1 and sa183 = 1 and sa132 = 1 or (sa262 = 1 or sa264 = 1 or sa95 = 1) and sa245 = 1 and sa54 = 1 or sa317 = 1 and sa110 = 1 and sa332 = 1 or (sa91 = 1 or sa92 = 1 or sa93 = 1) and sa69 = 1 and sa354 = 1 and sa183 = 1 or sa137 = 1 and sa110 = 1 and sa54 = 1 and sa354 = 1 and sa138 = 1 or sa204 = 1 and sa54 = 1 and sa354 = 1 and sa85 = 1 and sa216 = 1 or sa256 = 1 and sa110 = 1 and sa332 = 1 or sa346 = 1 and sa110 = 1 and sa350 = 1 or sa110 = 1 and sa54 = 1 and sa85 = 1 and sa158 = 1; otherwise 0
   inputs: Nicotinate_space_D-ribonucleotide_simple_molecule (activates), H_simple_molecule (activates), ATP_simple_molecule (activates), NMNAT1 (activates), NMNAT2 (activates), NMNAT3 (activates), Nicotinamide_simple_molecule (activates), 5-phospho-alpha-D-ribose_space_1-diphosphate_simple_molecule (activates), NAMPT (activates), Quinolinate_simple_molecule (activates), QPRT (activates), dGTP_simple_molecule (activates), H2O_simple_molecule_cell (activates), ENPP1 (activates), ITPA (activates), ENPP3 (activates), Hypoxanthine_simple_molecule (activates), HPRT1 (activates), Nicotinamide_space_D-ribonucleotide_simple_molecule (activates), Nicotinate_simple_molecule (activates), NAPRT1 (activates), XMP_simple_molecule (activates), L-Glutamine_simple_molecule (activates), GMPS (activates), Guanine_simple_molecule (activates), Adenine_simple_molecule (activates), APRT (activates), PPAT (activates)
   PMID 13717628, PMID 13416279, PMID 5320648, PMID 14165928, PMID 4310599, PMID 14392175
- Inosine_simple_molecule: level 1 if sa202 = 1 and sa54 = 1 and sa316 = 1 or sa333 = 1 and sa54 = 1 and sa183 = 1 and sa363 = 1; otherwise 0
   inputs: IMP_simple_molecule (activates), H2O_simple_molecule_cell (activates), NT5E (activates), Adenosine_simple_molecule (activates), H_simple_molecule (activates), ADA (activates)
   PMID 14444527, PMID 14927650
- NADH_simple_molecule: level 1 if (sa210 = 1 or sa209 = 1 or csa8 = 1) and sa202 = 1 and sa205 = 1 and sa54 = 1 and sa213 = 0 and sa212 = 0 and sa214 = 0 or sa30 = 1 and sa205 = 1 and sa80 = 1 or sa317 = 1 and sa205 = 1 and sa54 = 1 and sa321 = 1; otherwise 0
   inputs: IMP_simple_molecule (activates), NAD_simple_molecule (activates), H2O_simple_molecule_cell (activates), IMPDH1 (activates), IMPDH2 (activates), IMPDH2:Nsp14_complex (activates), Mycophenolic_space_acid_drug (inhibits), Merimepodib_drug (inhibits), Ribavirin_drug (inhibits), NADPH_simple_molecule (activates), NNT (activates), Hypoxanthine_simple_molecule (activates), XDH (activates)
   PMID 5799033, PMID 22555152, PMID 18569334
- Ammonium_simple_molecule: level 1 if sa333 = 1 and sa54 = 1 and sa183 = 1 and sa363 = 1 or sa359 = 1 and sa54 = 1 and sa183 = 1 and sa363 = 1 or (sa305 = 1 or sa304 = 1 or sa306 = 1) and sa301 = 1 and sa183 = 1 and sa54 = 1 or sa256 = 1 and sa54 = 1 and sa183 = 1 and sa326 = 1; otherwise 0
   inputs: Adenosine_simple_molecule (activates), H2O_simple_molecule_cell (activates), H_simple_molecule (activates), ADA (activates), Deoxyadenosine_simple_molecule (activates), AMP_simple_molecule (activates), AMDP2 (activates), AMPD1 (activates), AMPD3 (activates), Guanine_simple_molecule (activates), GDA (activates)
   PMID 14927650, PMID 14927650, PMID 13463019, PMID 16578130
- 1-(5'-Phosphoribosyl)-5-amino-4-(N-succinocarboxamide)-imidazole_simple_molecule: level 1 if sa184 = 1 and sa194 = 1 and sa354 = 1 and sa185 = 1; otherwise 0
   inputs: 1-(5-Phospho-D-ribosyl)-5-amino-4-imidazolecarboxylate_simple_molecule (activates), L-Aspartate_simple_molecule (activates), ATP_simple_molecule (activates), PAICS (activates)
   PMID 3036807
- CO2_simple_molecule: level 1 if sa131 = 1 and sa110 = 1 and sa183 = 1 and sa183 = 1 and sa132 = 1; otherwise 0
   inputs: Quinolinate_simple_molecule (activates), 5-phospho-alpha-D-ribose_space_1-diphosphate_simple_molecule (activates), H_simple_molecule (activates), QPRT (activates)
   PMID 5320648, PMID 14165928
- Adenosine_simple_molecule: level 1 if sa301 = 1 and sa54 = 1 and sa316 = 1; otherwise 0
   inputs: AMP_simple_molecule (activates), H2O_simple_molecule_cell (activates), NT5E (activates)
   PMID 16746659
- O-Acetyl-ADP-ribose_simple_molecule: level 1 if (sa403 = 1 or csa6 = 1) and sa115 = 1 and sa119 = 1 and sa205 = 1; otherwise 0
   inputs: Histone_space_N6-acetyl-L-lysine_simple_molecule (activates), H2O_simple_molecule_mitochondrion (activates), NAD_simple_molecule (activates), SIRT5 (activates), SIRT5:Nsp14_complex (activates)
   PMID 16756498
- 5-phospho-beta-D-ribosylglycinamide_simple_molecule: level 1 if sa153 = 1 and sa162 = 1 and sa354 = 1 and sa160 = 1; otherwise 0
   inputs: 5-phospho-beta-D-ribosylamine_simple_molecule (activates), Glycine_simple_molecule (activates), ATP_simple_molecule (activates), GART (activates)
   PMID 13563520
- _alpha-D-Ribose_space_1-phosphate_simple_molecule: level 1 if sa257 = 1 and sa289 = 1 and sa348 = 1 or sa308 = 1 and sa289 = 1 and sa348 = 1 or sa68 = 1 and sa289 = 1 and sa348 = 1 or sa333 = 1 and sa289 = 1 and sa348 = 1 or sa313 = 1 and sa289 = 1 and sa348 = 1; otherwise 0
   inputs: Guanosine_simple_molecule (activates), Pi_simple_molecule (activates), PNP (activates), Xanthosine_simple_molecule (activates), N-Ribosyl-nicotinamide_simple_molecule (activates), Adenosine_simple_molecule (activates), Inosine_simple_molecule (activates)
   PMID 5768862, PMID 13405917, PMID 13405917, PMID 5768862
   Only from KEGG
- UTP_simple_molecule: level 1 if sa10 = 1 and sa130 = 1 and sa12 = 1; otherwise 0
   inputs: UDP-alpha-D-Glucose_simple_molecule (activates), PPi_simple_molecule (activates), UGP2 (activates)
   PMID 30816613
- dGMP_simple_molecule: level 1 if (sa262 = 1 or sa264 = 1 or sa95 = 1) and sa245 = 1 and sa54 = 1 or sa251 = 1 and sa354 = 1 and sa255 = 1; otherwise 0
   inputs: dGTP_simple_molecule (activates), H2O_simple_molecule_cell (activates), ENPP1 (activates), ITPA (activates), ENPP3 (activates), Deoxyguanosine_simple_molecule (activates), ATP_simple_molecule (activates), DCK (activates)
   PMID 4310599, PMID 6260206
- Thioredoxin_space_disulfide_simple_molecule: level 1 if sa82 = 1 and sa242 = 1 and csa4 = 1 or sa225 = 1 and sa242 = 1 and csa3 = 1; otherwise 0
   inputs: ADP_simple_molecule (activates), Thioredoxin_simple_molecule (activates), ribonucleoside_space_reductase_complex_cell (csa4) (activates), GDP_simple_molecule (activates), ribonucleoside_space_reductase_complex_cell (csa3) (activates)
   PMID 4543472, PMID 4543472
- NADP_simple_molecule: level 1 if sa205 = 1 and sa354 = 1 and sa75 = 1 or sa30 = 1 and sa205 = 1 and sa80 = 1; otherwise 0
   inputs: NAD_simple_molecule (activates), ATP_simple_molecule (activates), NADK (activates), NADPH_simple_molecule (activates), NNT (activates)
   PMID 11594753
- L-Glutamate_simple_molecule: level 1 if sa204 = 1 and sa54 = 1 and sa354 = 1 and sa85 = 1 and sa216 = 1 or sa71 = 1 and sa85 = 1 and sa354 = 1 and sa54 = 1 and sa84 = 1 or sa110 = 1 and sa54 = 1 and sa85 = 1 and sa158 = 1 or sa166 = 1 and sa85 = 1 and sa354 = 1 and sa54 = 1 and sa171 = 1; otherwise 0
   inputs: XMP_simple_molecule (activates), H2O_simple_molecule_cell (activates), ATP_simple_molecule (activates), L-Glutamine_simple_molecule (activates), GMPS (activates), Deamino-NAD_simple_molecule (activates), NADSYN1 (activates), 5-phospho-alpha-D-ribose_space_1-diphosphate_simple_molecule (activates), PPAT (activates), 5-phosphoribosyl-N-formylglycinamide_simple_molecule (activates), PFAS (activates)
   PMID 13563458, PMID 13717627, PMID 14235537, PMID 13416226
- Adenine_simple_molecule: level 1 if sa333 = 1 and sa289 = 1 and sa348 = 1; otherwise 0
   inputs: Adenosine_simple_molecule (activates), Pi_simple_molecule (activates), PNP (activates)
   PMID 13405917
- Guanosine_simple_molecule: level 1 if sa215 = 1 and sa54 = 1 and sa316 = 1; otherwise 0
   inputs: GMP_simple_molecule (activates), H2O_simple_molecule_cell (activates), NT5E (activates)
   PMID 16746659
- Fumarate_simple_molecule: level 1 if sa189 = 1 and sa197 = 1; otherwise 0
   inputs: 1-(5'-Phosphoribosyl)-5-amino-4-(N-succinocarboxamide)-imidazole_simple_molecule (activates), ADSL (activates)
   PMID 13366975
- ADP-D-ribose_simple_molecule: level 1 if sa205 = 1 and sa54 = 1 and sa144 = 1; otherwise 0
   inputs: NAD_simple_molecule (activates), H2O_simple_molecule_cell (activates), CD38 (activates)
   PMID 11866528
- Sucrose_simple_molecule: level 1 if (sa55 = 1 or csa7 = 1) and sa49 = 1 and sa54 = 1 and sa58 = 0; otherwise 0
   inputs: Raffinose_simple_molecule (activates), H2O_simple_molecule_cell (activates), GLA (activates), GLA:Nsp14_complex (activates), Migalastat_drug (inhibits)
   PMID 10866822, PMID 976079
   from KEGG
- NAD_simple_molecule: level 1 if sa71 = 1 and sa85 = 1 and sa354 = 1 and sa54 = 1 and sa84 = 1 or (sa91 = 1 or sa92 = 1 or sa93 = 1) and sa69 = 1 and sa354 = 1 and sa183 = 1; otherwise 0
   inputs: Deamino-NAD_simple_molecule (activates), L-Glutamine_simple_molecule (activates), ATP_simple_molecule (activates), H2O_simple_molecule_cell (activates), NADSYN1 (activates), Nicotinamide_space_D-ribonucleotide_simple_molecule (activates), H_simple_molecule (activates), NMNAT2 (activates), NMNAT1 (activates), NMNAT3 (activates)
   PMID 13717627, PMID 13684981
- UDP-alpha-D-Galactose_simple_molecule: level 1 if sa4 = 1 and sa10 = 1 and sa9 = 1 or sa10 = 1 and sa19 = 1; otherwise 0
   inputs: _alpha-D-Galactose-1P_simple_molecule (activates), UDP-alpha-D-Glucose_simple_molecule (activates), GALT (activates), GALE (activates)
   PMID 13260264, PMID 31827638
- Hypoxanthine_simple_molecule: level 1 if sa313 = 1 and sa289 = 1 and sa348 = 1; otherwise 0
   inputs: Inosine_simple_molecule (activates), Pi_simple_molecule (activates), PNP (activates)
   PMID 5768862
- Guanine_space_nucleotide_space_synthesis_phenotype: level 1 if sa209 = 1; otherwise 0
   inputs: IMPDH2 (activates)
- dADP_simple_molecule: level 1 if sa82 = 1 and sa242 = 1 and csa4 = 1 or sa364 = 1 and sa354 = 1 and sa370 = 1; otherwise 0
   inputs: ADP_simple_molecule (activates), Thioredoxin_simple_molecule (activates), ribonucleoside_space_reductase_complex_cell (csa4) (activates), dAMP_simple_molecule (activates), ATP_simple_molecule (activates), AK5 (activates)
   PMID 4543472, PMID 5862227
- D-Ribose_space_5P_simple_molecule: level 1 if sa145 = 1 and sa147 = 1; otherwise 0
   inputs: _alpha_D-Ribose_space_1P_simple_molecule (activates), PGM2 (activates)
   PMID 4992818
- XMP_simple_molecule: level 1 if (sa210 = 1 or sa209 = 1 or csa8 = 1) and sa202 = 1 and sa205 = 1 and sa54 = 1 and sa213 = 0 and sa212 = 0 and sa214 = 0; otherwise 0
   inputs: IMP_simple_molecule (activates), NAD_simple_molecule (activates), H2O_simple_molecule_cell (activates), IMPDH1 (activates), IMPDH2 (activates), IMPDH2:Nsp14_complex (activates), Mycophenolic_space_acid_drug (inhibits), Merimepodib_drug (inhibits), Ribavirin_drug (inhibits)
   PMID 5799033, PMID 22555152
- GTP_simple_molecule: level 1 if (sa232 = 1 or csa2 = 1 or sa381 = 1 or sa382 = 1 or sa383 = 1) and sa225 = 1 and sa354 = 1; otherwise 0
   inputs: GDP_simple_molecule (activates), ATP_simple_molecule (activates), NME3 (activates), Nucleoside_space_diphosphate_space_kinase_complex_cell (csa2) (activates), NME5 (activates), NME6 (activates), NME7 (activates)
   PMID 13363863
- Lactose_simple_molecule: level 1 if sa8 = 1 and sa26 = 1 and csa1 = 1; otherwise 0
   inputs: UDP-alpha-D-Galactose_simple_molecule (activates), _alpha-D-Glucose_simple_molecule (activates), lactose_space_synthetase_complex (activates)
   PMID 11947697
- UDP_simple_molecule: level 1 if sa8 = 1 and sa26 = 1 and csa1 = 1; otherwise 0
   inputs: UDP-alpha-D-Galactose_simple_molecule (activates), _alpha-D-Glucose_simple_molecule (activates), lactose_space_synthetase_complex (activates)
   PMID 11947697
- Raffinose_simple_molecule: level 1 if (sa55 = 1 or csa7 = 1) and sa53 = 1 and sa54 = 1 and sa58 = 0; otherwise 0
   inputs: Stachyose_simple_molecule (activates), H2O_simple_molecule_cell (activates), GLA (activates), GLA:Nsp14_complex (activates), Migalastat_drug (inhibits)
   PMID 10866822, PMID 976079
- N-Ribosyl-nicotinamide_simple_molecule: level 1 if sa69 = 1 and sa54 = 1 and sa316 = 1; otherwise 0
   inputs: Nicotinamide_space_D-ribonucleotide_simple_molecule (activates), H2O_simple_molecule_cell (activates), NT5E (activates)
   PMID 16746659
- 2-deoxy-alpha-D-ribose_space_1-phosphate_simple_molecule: level 1 if sa251 = 1 and sa289 = 1 and sa348 = 1; otherwise 0
   inputs: Deoxyguanosine_simple_molecule (activates), Pi_simple_molecule (activates), PNP (activates)
   PMID 5768862
- nicotinate-adenine_space_dinucleotide_space_phosphate_simple_molecule: level 1 if sa137 = 1 and sa296 = 1 and sa144 = 1; otherwise 0
   inputs: Nicotinate_simple_molecule (activates), NADP_simple_molecule (activates), CD38 (activates)
   PMID 11829748
- Nicotinamide_simple_molecule: level 1 if (sa403 = 1 or csa6 = 1) and sa115 = 1 and sa119 = 1 and sa205 = 1 or sa137 = 1 or sa205 = 1 and sa54 = 1 and sa144 = 1 or sa137 = 1 and sa296 = 1 and sa144 = 1 or sa68 = 1 and sa289 = 1 and sa348 = 1; otherwise 0
   inputs: Histone_space_N6-acetyl-L-lysine_simple_molecule (activates), H2O_simple_molecule_mitochondrion (activates), NAD_simple_molecule (activates), SIRT5 (activates), SIRT5:Nsp14_complex (activates), Nicotinate_simple_molecule (activates), H2O_simple_molecule_cell (activates), CD38 (activates), NADP_simple_molecule (activates), N-Ribosyl-nicotinamide_simple_molecule (activates), Pi_simple_molecule (activates), PNP (activates)
   PMID 16756498, PMID 11866528, PMID 11829748
   Only from KEGG
- GDP_simple_molecule: level 1 if sa215 = 1 and sa354 = 1 and sa226 = 1 or (sa277 = 1 or sa283 = 1) and sa229 = 1 and sa54 = 1; otherwise 0
   inputs: GMP_simple_molecule (activates), ATP_simple_molecule (activates), GUK1 (activates), GTP_simple_molecule (activates), H2O_simple_molecule_cell (activates), ENTPD2 (activates), NTPCR (activates)
   PMID 4307347, PMID 17291528
- Guanine_simple_molecule: level 1 if sa257 = 1 and sa289 = 1 and sa348 = 1 or sa251 = 1 and sa289 = 1 and sa348 = 1; otherwise 0
   inputs: Guanosine_simple_molecule (activates), Pi_simple_molecule (activates), PNP (activates), Deoxyguanosine_simple_molecule (activates)
   PMID 5768862, PMID 5768862
- dATP_simple_molecule: level 1 if (csa5 = 1 or sa381 = 1 or sa382 = 1 or sa383 = 1 or sa232 = 1) and sa369 = 1 and sa354 = 1; otherwise 0
   inputs: dADP_simple_molecule (activates), ATP_simple_molecule (activates), Nucleoside_space_diphosphate_space_kinase_complex_cell (csa5) (activates), NME5 (activates), NME6 (activates), NME7 (activates), NME3 (activates)
   PMID 13211603
- _alpha-D-Galactose-1P_simple_molecule: level 1 if sa2 = 1 and sa354 = 1 and sa5 = 1; otherwise 0
   inputs: _alpha-D-Galactose_simple_molecule (activates), ATP_simple_molecule (activates), GALK1 (activates)
   PMID 14596685
- Histone-L-lysine_simple_molecule: level 1 if (sa403 = 1 or csa6 = 1) and sa115 = 1 and sa119 = 1 and sa205 = 1; otherwise 0
   inputs: Histone_space_N6-acetyl-L-lysine_simple_molecule (activates), H2O_simple_molecule_mitochondrion (activates), NAD_simple_molecule (activates), SIRT5 (activates), SIRT5:Nsp14_complex (activates)
   PMID 16756498
- dAMP_simple_molecule: level 1 if sa359 = 1 and sa354 = 1 and sa255 = 1; otherwise 0
   inputs: Deoxyadenosine_simple_molecule (activates), ATP_simple_molecule (activates), DCK (activates)
   PMID 5667299
- 1-(5'-Phosphoribosyl)-5-amino-4-imidazolecarboxamide_simple_molecule: level 1 if sa189 = 1 and sa197 = 1; otherwise 0
   inputs: 1-(5'-Phosphoribosyl)-5-amino-4-(N-succinocarboxamide)-imidazole_simple_molecule (activates), ADSL (activates)
   PMID 13366975
- 2-(Formamido)-N1-(5'-phosphoribosyl)acetamidine_simple_molecule: level 1 if sa166 = 1 and sa85 = 1 and sa354 = 1 and sa54 = 1 and sa171 = 1; otherwise 0
   inputs: 5-phosphoribosyl-N-formylglycinamide_simple_molecule (activates), L-Glutamine_simple_molecule (activates), ATP_simple_molecule (activates), H2O_simple_molecule_cell (activates), PFAS (activates)
   PMID 13416226
- 1-(5-Phospho-D-ribosyl)-5-amino-4-imidazolecarboxylate_simple_molecule: level 1 if sa179 = 1 and sa136 = 1 and sa185 = 1; otherwise 0
   inputs: Aminoimidazole_space_ribotide_simple_molecule (activates), CO2_simple_molecule (activates), PAICS (activates)
   PMID 9500840
- 1-(5'-Phosphoribosyl)-5-formamido-4-imidazolecarboxamide_simple_molecule: level 1 if sa195 = 1 and sa201 = 1 and sa199 = 1; otherwise 0
   inputs: 1-(5'-Phosphoribosyl)-5-amino-4-imidazolecarboxamide_simple_molecule (activates), 10-Formyltetrahydrofolate_simple_molecule (activates), ATIC (activates)
   PMID 13672969
- Xanthosine_simple_molecule: level 1 if sa204 = 1 and sa54 = 1 and sa316 = 1; otherwise 0
   inputs: XMP_simple_molecule (activates), H2O_simple_molecule_cell (activates), NT5E (activates)
   PMID 16746659
- _alpha-D-Galactose_simple_molecule: level 1 if sa1 = 1 and sa3 = 1; otherwise 0
   inputs: D-Galactose_simple_molecule (activates), GALM (activates)
   PMID 15026423, PMID 9778377
- dGTP_simple_molecule: level 1 if (sa232 = 1 or csa2 = 1 or sa383 = 1 or sa382 = 1 or sa381 = 1) and sa238 = 1 and sa354 = 1; otherwise 0
   inputs: dGDP_simple_molecule (activates), ATP_simple_molecule (activates), NME3 (activates), Nucleoside_space_diphosphate_space_kinase_complex_cell (csa2) (activates), NME7 (activates), NME6 (activates), NME5 (activates)
   PMID 13363863
- Aminoimidazole_space_ribotide_simple_molecule: level 1 if sa170 = 1 and sa354 = 1 and sa160 = 1; otherwise 0
   inputs: 2-(Formamido)-N1-(5'-phosphoribosyl)acetamidine_simple_molecule (activates), ATP_simple_molecule (activates), GART (activates)
   PMID 13405929
- IMP_simple_molecule: level 1 if sa198 = 1 and sa199 = 1 or sa317 = 1 and sa110 = 1 and sa332 = 1 or (sa305 = 1 or sa304 = 1 or sa306 = 1) and sa301 = 1 and sa183 = 1 and sa54 = 1; otherwise 0
   inputs: 1-(5'-Phosphoribosyl)-5-formamido-4-imidazolecarboxamide_simple_molecule (activates), ATIC (activates), Hypoxanthine_simple_molecule (activates), 5-phospho-alpha-D-ribose_space_1-diphosphate_simple_molecule (activates), HPRT1 (activates), AMP_simple_molecule (activates), H_simple_molecule (activates), H2O_simple_molecule_cell (activates), AMDP2 (activates), AMPD1 (activates), AMPD3 (activates)
   PMID 13502325, PMID 14392175, PMID 13463019
- Nicotinate_space_D-ribonucleotide_simple_molecule: level 1 if sa137 = 1 and sa110 = 1 and sa54 = 1 and sa354 = 1 and sa138 = 1 or sa131 = 1 and sa110 = 1 and sa183 = 1 and sa183 = 1 and sa132 = 1; otherwise 0
   inputs: Nicotinate_simple_molecule (activates), 5-phospho-alpha-D-ribose_space_1-diphosphate_simple_molecule (activates), H2O_simple_molecule_cell (activates), ATP_simple_molecule (activates), NAPRT1 (activates), Quinolinate_simple_molecule (activates), H_simple_molecule (activates), QPRT (activates)
   PMID 4324895, PMID 5320648, PMID 14165928
- _alpha-D-Glucose-1-P_simple_molecule: level 1 if sa10 = 1 and sa130 = 1 and sa12 = 1 or sa4 = 1 and sa10 = 1 and sa9 = 1; otherwise 0
   inputs: UDP-alpha-D-Glucose_simple_molecule (activates), PPi_simple_molecule (activates), UGP2 (activates), _alpha-D-Galactose-1P_simple_molecule (activates), GALT (activates)
   PMID 30816613, PMID 13260264